MNXR188183: GTP exchange

Reaction: GTP [side 1] = GTP [side 2]
Mass and charge balanced. Transport between compartments.

The same reaction in each source database:
- BiGG EX_gtp_e (GTP exchange): GTP C10H12N5O14P3 [model boundary] = GTP C10H12N5O14P3 [extracellular]
- BiGG GTPt_h (GTP transport from cytosol to the chloroplast): GTP C10H12N5O14P3 [chloroplast] = GTP C10H12N5O14P3 [cytosol]
- BiGG GTPtex (GTP transport via diffusion (extracellular to periplasm)): GTP C10H12N5O14P3 [periplasm] = GTP C10H12N5O14P3 [extracellular]
- BiGG GTPtn (GTP diffusion in nucleus): GTP C10H12N5O14P3 [nucleus] = GTP C10H12N5O14P3 [cytosol]
- Rhea 75787: GTP(in) = GTP(out)
- ModelSEED rxn08680 (GTP transport via diffusion (extracellular to periplasm); GTP transport via diffusion; GTPtex; Nucleoside transport (GTP); TRANS-RXNAVI-26358.ce): GTP [inside] = GTP [outside]
- ModelSEED rxn12663 (TRANS-RXNAVI-26358.ce; GTP transport via diffusion; Nucleoside transport (GTP)): GTP [outside] = GTP [inside]
- VMH GTPtn: GTP [cytosol] => GTP [nucleus]
